Pathway figure: Thrombin effects in endothelial cells involve S1P signaling
Paper: Sphingosine-1-Phosphate and Its Receptors: A Mutual Link between Blood Coagulation and Inflammation. Shailaja Mahajan-Thakur, et al. Mediators Inflamm. 2015;2015:831059. PMC4641948, Figure 2
Candidate Homo sapiens genes, from OCR of the figure and alias matching: SPNS2, RHO, SPHK1

Caption: Thrombin effects in endothelial cells involve S1P signaling. Activation of the classical thrombin receptor PAR-1 interrupts endothelial barrier integrity by induction of endothelial contraction through stimulation of G12/13 subunit and Rho signalling pathway (left). Conversely, thrombin also induces expression of SphK1 and increases S1P generation. This involves PAR-1-induced signaling via activated protein C (APC) and the endothelial protein C receptor (EPCR). S1P in turn transactivates S1PR1 leading to Gi-dependent activation of the Rac-1 signaling pathway. This effect improves endothelial integrity to counteract and limit thrombin-induced endothelial damage and vascular leakage (right).
